Relations of Homo sapiens CDK4 in INOH, through Pathway Commons
These relations were computed from reaction records, so a cited paper may support only one of the underlying steps. Where INOH names a whole class, such as kinases, every member is listed, tested or not.

CDK4 changes the state of AKT1 [PMID 13678960, 15996891, 16303314]; AKT2 [PMID 13678960, 15996891, 16303314]; AKT3 [PMID 13678960, 15996891, 16303314].
CDK4 controls phosphorylation of AKT1 [PMID 15996891, 16303314]; AKT2 [PMID 15996891, 16303314]; AKT3 [PMID 15996891, 16303314].